Pathway: pentose phosphate pathway
Organism: Verminephrobacter eiseniae (strain EF01-2)

Class: Carbohydrate degradation

Sub-pathway: D-glyceraldehyde 3-phosphate and beta-D-fructose 6-phosphate from D-ribose 5-phosphate and D-xylulose 5-phosphate (non-oxidative stage)
Step 2 of 3: Transaldolase, gene tal (Veis_1779), UniProt A1WIS6, EC 2.2.1.2
  D-sedoheptulose 7-phosphate + D-glyceraldehyde 3-phosphate = D-erythrose 4-phosphate + beta-D-fructose 6-phosphate [RHEA:17053]
  Location: Cytoplasm
  Evidence for the pathway: by sequence model
